MNXR97793: DsbC:glutathione thiotransferase

Reaction: Protein disulfide isomerase II (reduced) + glutathione disulfide = 2 glutathione + Protein disulfide isomerase II (oxidized)
Not balanced or not checked.

The same reaction in each source database:
- BiGG DSBCGT (DsbC:glutathione thiotransferase): Protein disulfide isomerase II (reduced) + Oxidized glutathione = Protein disulfide isomerase II (oxidized) + 2 Reduced glutathione
- BiGG DSBCGT_1 (Protein disulfide-isomerase): Oxidized glutathione + Protein disulfide isomerase II (reduced) = 2 Reduced glutathione + Protein disulfide isomerase II (oxidized)
- ModelSEED rxn08368 (DsbC:glutathione thiotransferase; DSBCGT): 2 GSH + protein disulfide isomerase II (oxidized) = 2 H+ + Oxidized glutathione + protein disulfide isomerase II (reduced)
